Candidate Homo sapiens genes, from OCR of the figure and alias matching: MT-TA, AR, AN, MVD, TSC1

Caption: Network model describing association of hyperactivated mTOR signaling with developmental and morphological defects in forebrains. Node colors represent up- (red) and down-regulation (green) of the corresponding genes (center color) and proteins (boundary color) in TSC1 CKO samples compared to WT. The color bar denotes the gradient of log2-fold-changes between TSC1 CKO and WT. Edges represent protein-protein interactions (gray) collected from the five interactome databases (Materials and Methods) and activations (arrows) and inhibition (inhibition symbols) obtained from the KEGG pathway database. Solid and dotted lines indicate direct and indirect activation/inhibition, respectively. Plasma membranes are denoted in blue.
Paper: Characterization of developmental defects in the forebrain resulting from hyperactivated mTOR signaling by integrative analysis of transcriptomic and proteomic data. Jiheon Shin, et al. Sci Rep. 2017;7:2826. PMC5460284, Figure 4
Pathway figure: Network model describing association of hyperactivated mTOR signaling with developmental and morphological defects in forebrains
